H3K79-unmet (Histone 3 lysine 79 unmethylated)
Signalling relations curated in SPIKE. Organism: Homo sapiens.

- Member of: H3 (complex)
- Upstream: DOT1L activates (+) the regulation of H3K79-met by H3K79-unmet by methylation, acting on H3K79-unmet [Shi 2007, PMID 17909537]
- Upstream: H3K79-met activates (+) H3K79-unmet [Shi 2007, PMID 17909537]
- Downstream: H3K79-unmet activates (+) H3K79-met [Shi 2007, PMID 17909537]